AP1M2 (Homo sapiens): relations recorded in Comparative Toxicogenomics Database
Gene-to-gene relations here were derived automatically, often by joining two papers through a shared chemical. They need not mean that one gene acts on the other.

AP1M2 has its expression controlled by NOG [PMID 27188386].
AP1M2 is affected by 17beta-hydroxy-17-methylestra-4,9,11-trien-3-one [PMID 17220478]; 2,3,7,8-tetrachlorodibenzodioxine [PMID 21632981]; 4,4'-sulfonyldiphenol [PMID 25912373, 30951980, 31601247]; 5-aza-2'-deoxycytidine [PMID 21095227]; N(alpha)-methyl-L-tryptophan [PMID 31054353]; Selenium [PMID 19244175]; Vitamin E [PMID 19244175]; Yessotoxin [PMID 30679557]; aflatoxin B1 [PMID 21641981]; aristolochic acid A [PMID 33212167]; atrazine [PMID 22378314]; benzo[a]pyrene [PMID 27901495, 30157460]; bis(2-ethylhexyl) phthalate [PMID 31163220]; bisphenol A [PMID 37567409]; cadmium atom [PMID 35301059]; calcitriol [PMID 26485663]; carbamazepine [PMID 25979313]; cisplatin [PMID 27392435]; copper(II) sulfate [PMID 19549813]; cyclosporin A [PMID 20106945]; dorsomorphin [PMID 27188386]; entinostat [PMID 26272509, 27188386]; panobinostat [PMID 26272509, 27188386]; paracetamol [PMID 29067470]; potassium chromate [PMID 22714537].
AP1M2 is affected by propanal [PMID 26079696]; quercetin [PMID 21632981]; sodium arsenite [PMID 22714537, 29361514]; torkinib [PMID 30679557]; trichostatin A [PMID 24935251]; urethane [PMID 28818685]; valproic acid [PMID 23179753, 24383497, 24935251, 26272509, 27188386].
AP1M2 is in a complex with NDRG1.